Lipopolysaccharides (part 12 of 14)
Rattus norvegicus, Comparative Toxicogenomics Database, MeSH D008070

- Lipopolysaccharides affects glutathione transport, in Lung (PMID 39233266)
- [Lipopolysaccharides affects glutathione transport] which results in decreased secretion of Glutathione, in Lung (PMID 39233266)
- Lipopolysaccharides affects glycerophospholipid metabolic process, in Lung (PMID 36996615)
- [Lipopolysaccharides affects glycerophospholipid metabolic process] which results in increased abundance of triethanolamine, in Lung (PMID 36996615)
- Lactulose inhibits the reaction [[[Thioacetamide co-treated with Galactosamine co-treated with Lipopolysaccharides] affects histamine metabolic process] which results in increased abundance of Histamine], in Serum (PMID 36414212)
- qingdu inhibits the reaction [[[Thioacetamide co-treated with Galactosamine co-treated with Lipopolysaccharides] affects histamine metabolic process] which results in increased abundance of Histamine], in Serum (PMID 36414212)
- [Thioacetamide co-treated with Galactosamine co-treated with Lipopolysaccharides] affects histamine metabolic process, in Serum (PMID 36414212)
- [[Thioacetamide co-treated with Galactosamine co-treated with Lipopolysaccharides] affects histamine metabolic process] which results in increased abundance of Histamine, in Serum (PMID 36414212)
- 2-(1-carboxy-2-(3-(3,5-dichlorobenzyl)-3H-imidazol-4-yl)ethylamino)-4-methylpentanoic acid inhibits the reaction [ACE2 protein inhibits the reaction [Lipopolysaccharides results in increased inflammatory response]], in Lung (PMID 27302421)
- 7-Ala-angiotensin (1-7) inhibits the reaction [ACE2 protein inhibits the reaction [Lipopolysaccharides results in increased inflammatory response]], in Lung (PMID 27302421)
- ACE2 protein inhibits the reaction [Lipopolysaccharides results in increased inflammatory response], in Lung (PMID 27302421)
- Lipopolysaccharides results in increased inflammatory response, in Lung (PMID 27302421)
- [Tobacco Smoke Pollution co-treated with Lipopolysaccharides] results in increased inflammatory response, in Lung (PMID 29984229)
- Asbestos, Serpentine promotes the reaction [Lipopolysaccharides results in increased interleukin-1 production], in Lung, Cells (PMID 8454952)
- Lipopolysaccharides results in increased interleukin-1 production, in Lung, Cells (PMID 8454952)
- Silicon Dioxide promotes the reaction [Lipopolysaccharides results in increased interleukin-1 production], in Lung, Cells (PMID 8454952)
- 17-(dimethylaminoethylamino)-17-demethoxygeldanamycin inhibits the reaction [Lipopolysaccharides results in increased lactate dehydrogenase activity], in Plasma (PMID 27224288)
- ginsenoside Rg1 inhibits the reaction [Lipopolysaccharides results in increased lactate dehydrogenase activity], in Myocytes, Cardiac, Cell Line, Extracellular Fluid (PMID 34859534)
- Lipopolysaccharides results in increased lactate dehydrogenase activity, in Plasma (PMID 27224288)
- Lipopolysaccharides results in increased lactate dehydrogenase activity, in Myocytes, Cardiac, Cell Line, Extracellular Fluid (PMID 34859534)
- Lipopolysaccharides results in increased lactic acid secretion, in Blood (PMID 11401418)
- 4-phenylbutyric acid inhibits the reaction [[Lipopolysaccharides co-treated with Galactosamine] results in increased L-aspartate:2-oxoglutarate aminotransferase activity], in Serum (PMID 28844859)
- [Lipopolysaccharides co-treated with Galactosamine] results in increased L-aspartate:2-oxoglutarate aminotransferase activity, in Serum (PMID 28844859)
- [Lipopolysaccharides co-treated with Isoniazid] results in increased L-aspartate:2-oxoglutarate aminotransferase activity, in Serum (PMID 25331106)
- Celecoxib inhibits the reaction [Lipopolysaccharides results in increased leukocyte chemotaxis], in Peritoneum (PMID 18823975)
- Indomethacin inhibits the reaction [Lipopolysaccharides results in increased leukocyte chemotaxis], in Peritoneum (PMID 18823975)
- Lipopolysaccharides results in increased leukocyte chemotaxis, in Peritoneum (PMID 18823975)
- Lipopolysaccharides results in increased leukocyte chemotaxis involved in inflammatory response, in Lung (PMID 32147387)
- Sevoflurane inhibits the reaction [Lipopolysaccharides results in increased leukocyte chemotaxis involved in inflammatory response], in Lung (PMID 32147387)
- 17-(dimethylaminoethylamino)-17-demethoxygeldanamycin inhibits the reaction [Lipopolysaccharides results in increased leukocyte migration involved in inflammatory response], in Lung, Pulmonary Alveoli (PMID 27224288)
- alpha-Tocopherol inhibits the reaction [Lipopolysaccharides results in increased leukocyte migration involved in inflammatory response], in Lung (PMID 24333275)
- alpha-Tocopherol inhibits the reaction [Lipopolysaccharides results in increased leukocyte migration involved in inflammatory response], in Nasal Septum (PMID 24333275)
- Caffeine promotes the reaction [Lipopolysaccharides results in increased leukocyte migration involved in inflammatory response], in Lung (PMID 29055810)
- Curcumin inhibits the reaction [[Lipopolysaccharides co-treated with Tobacco Smoke Pollution] results in increased leukocyte migration involved in inflammatory response], in Lung (PMID 28951138)
- Dexmedetomidine inhibits the reaction [Lipopolysaccharides results in increased leukocyte migration involved in inflammatory response], in Lung (PMID 36075570)
- gossypin inhibits the reaction [Lipopolysaccharides results in increased leukocyte migration involved in inflammatory response], in Lung (PMID 37148149)
- Lactulose inhibits the reaction [[Thioacetamide co-treated with Galactosamine co-treated with Lipopolysaccharides] results in increased leukocyte migration involved in inflammatory response], in Colon (PMID 36414212)
- Lactulose inhibits the reaction [[Thioacetamide co-treated with Galactosamine co-treated with Lipopolysaccharides] results in increased leukocyte migration involved in inflammatory response], in Liver (PMID 36414212)
- [Lipopolysaccharides co-treated with Tobacco Smoke Pollution] results in increased leukocyte migration involved in inflammatory response, in Lung (PMID 28951138)
- Lipopolysaccharides results in increased leukocyte migration involved in inflammatory response, in Lung (PMID 24333275, 26360969, 29055810)
- Lipopolysaccharides results in increased leukocyte migration involved in inflammatory response, in Nasal Septum (PMID 24333275)
- Lipopolysaccharides results in increased leukocyte migration involved in inflammatory response, in Lung, Pulmonary Alveoli (PMID 27224288)
- Lipopolysaccharides results in increased leukocyte migration involved in inflammatory response, in Aorta (PMID 38229310)
- qingdu inhibits the reaction [[Thioacetamide co-treated with Galactosamine co-treated with Lipopolysaccharides] results in increased leukocyte migration involved in inflammatory response], in Colon (PMID 36414212)
- qingdu inhibits the reaction [[Thioacetamide co-treated with Galactosamine co-treated with Lipopolysaccharides] results in increased leukocyte migration involved in inflammatory response], in Liver (PMID 36414212)
- Quercetin inhibits the reaction [17-(dimethylaminoethylamino)-17-demethoxygeldanamycin inhibits the reaction [Lipopolysaccharides results in increased leukocyte migration involved in inflammatory response]], in Lung, Pulmonary Alveoli (PMID 27224288)
- semaglutide inhibits the reaction [Lipopolysaccharides results in increased leukocyte migration involved in inflammatory response], in Lung (PMID 36075570)
- [Thioacetamide co-treated with Galactosamine co-treated with Lipopolysaccharides] results in increased leukocyte migration involved in inflammatory response, in Colon (PMID 36414212)
- [Thioacetamide co-treated with Galactosamine co-treated with Lipopolysaccharides] results in increased leukocyte migration involved in inflammatory response, in Liver (PMID 36414212)
- ANXA1 affects the reaction [Lipopolysaccharides results in increased lipid catabolic process], in Epididymis, Adipose Tissue (PMID 16835395)
- Curcumin inhibits the reaction [[Lipopolysaccharides co-treated with Tobacco Smoke Pollution] results in increased lipid catabolic process], in Muscle, Skeletal, Mitochondria (PMID 28951138)
- [Lipopolysaccharides co-treated with Tobacco Smoke Pollution] results in increased lipid catabolic process, in Muscle, Skeletal, Mitochondria (PMID 28951138)
- Lipopolysaccharides results in increased lipid catabolic process, in Epididymis, Adipose Tissue (PMID 16835395)
- [Lipopolysaccharides co-treated with Isoniazid] results in increased lipid droplet formation, in Liver (PMID 25331106)
- 2-acetoxy-5-(2-4-(trifluoromethyl)phenethylamino)benzoic acid inhibits the reaction [[Ceruletide co-treated with Lipopolysaccharides] results in increased lipid oxidation], in Plasma (PMID 22575522)
- 2-acetoxy-5-(2-4-(trifluoromethyl)phenethylamino)benzoic acid inhibits the reaction [[[Ceruletide co-treated with Lipopolysaccharides] results in increased lipid oxidation] which results in increased abundance of Malondialdehyde], in Plasma (PMID 22575522)
- [Ceruletide co-treated with Lipopolysaccharides] results in increased lipid oxidation, in Plasma (PMID 22575522)
- [[Ceruletide co-treated with Lipopolysaccharides] results in increased lipid oxidation] which results in increased abundance of Malondialdehyde, in Plasma (PMID 22575522)
- coenzyme Q10 inhibits the reaction [Lipopolysaccharides results in increased lipid oxidation], in Brain (PMID 11401418)
- coenzyme Q10 inhibits the reaction [[Lipopolysaccharides results in increased lipid oxidation] which results in increased abundance of Malondialdehyde], in Brain (PMID 11401418)
- gossypin inhibits the reaction [[Lipopolysaccharides results in increased lipid oxidation] which results in increased abundance of Malondialdehyde] (PMID 37148149)
- Hemin inhibits the reaction [Lipopolysaccharides results in increased lipid oxidation], in Lung (PMID 27830717)
- Hemin inhibits the reaction [Lipopolysaccharides results in increased lipid oxidation], in Macrophages, Alveolar, Cell Line (PMID 27830717)
- Hemin inhibits the reaction [[Lipopolysaccharides results in increased lipid oxidation] which results in increased abundance of Malondialdehyde], in Lung (PMID 27830717)
- Hemin inhibits the reaction [[Lipopolysaccharides results in increased lipid oxidation] which results in increased abundance of Malondialdehyde], in Macrophages, Alveolar, Cell Line (PMID 27830717)
- Hemin inhibits the reaction [zinc protoporphyrin promotes the reaction [Lipopolysaccharides results in increased lipid oxidation]], in Lung (PMID 27830717)
- Hemin inhibits the reaction [zinc protoporphyrin promotes the reaction [[Lipopolysaccharides results in increased lipid oxidation] which results in increased abundance of Malondialdehyde]], in Lung (PMID 27830717)
- Lipopolysaccharides results in increased lipid oxidation, in Brain (PMID 11401418)
- Lipopolysaccharides results in increased lipid oxidation, in Lung (PMID 27830717)
- Lipopolysaccharides results in increased lipid oxidation, in Macrophages, Alveolar, Cell Line (PMID 27830717)
- Lipopolysaccharides results in increased lipid oxidation, in Serum (PMID 34464015)
- Lipopolysaccharides results in increased lipid oxidation (PMID 37148149)
- [Lipopolysaccharides results in increased lipid oxidation] which results in increased abundance of Malondialdehyde, in Brain (PMID 11401418)
- [Lipopolysaccharides results in increased lipid oxidation] which results in increased abundance of Malondialdehyde, in Lung (PMID 27830717)
- [Lipopolysaccharides results in increased lipid oxidation] which results in increased abundance of Malondialdehyde, in Macrophages, Alveolar, Cell Line (PMID 27830717)
- [Lipopolysaccharides results in increased lipid oxidation] which results in increased abundance of Malondialdehyde, in Serum (PMID 34464015)
- [Lipopolysaccharides results in increased lipid oxidation] which results in increased abundance of Malondialdehyde (PMID 37148149)
- Quercetin inhibits the reaction [Lipopolysaccharides results in increased lipid oxidation], in Brain (PMID 11401418)
- Quercetin inhibits the reaction [[Lipopolysaccharides results in increased lipid oxidation] which results in increased abundance of Malondialdehyde], in Brain (PMID 11401418)
- zinc protoporphyrin inhibits the reaction [Hemin inhibits the reaction [Lipopolysaccharides results in increased lipid oxidation]], in Lung (PMID 27830717)
- zinc protoporphyrin inhibits the reaction [Hemin inhibits the reaction [[Lipopolysaccharides results in increased lipid oxidation] which results in increased abundance of Malondialdehyde]], in Lung (PMID 27830717)
- zinc protoporphyrin promotes the reaction [Lipopolysaccharides results in increased lipid oxidation], in Lung (PMID 27830717)
- zinc protoporphyrin promotes the reaction [Lipopolysaccharides results in increased lipid oxidation], in Macrophages, Alveolar, Cell Line (PMID 27830717)
- zinc protoporphyrin promotes the reaction [[Lipopolysaccharides results in increased lipid oxidation] which results in increased abundance of Malondialdehyde], in Lung (PMID 27830717)
- zinc protoporphyrin promotes the reaction [[Lipopolysaccharides results in increased lipid oxidation] which results in increased abundance of Malondialdehyde], in Macrophages, Alveolar, Cell Line (PMID 27830717)
- [6-hydroxy-5-((p- sulfophenyl)azo)-2-naphthalenesulfonic acid disodium salt affects lipopolysaccharide metabolic process] which results in increased abundance of Lipopolysaccharides, in Serum (PMID 38490351)
- [Thioacetamide affects lipopolysaccharide metabolic process] which results in increased abundance of Lipopolysaccharides, in Serum (PMID 33677747)
- [decabromobiphenyl ether affects the susceptibility to Lipopolysaccharides] which affects lymphocyte proliferation, in Spleen, Lymphocytes (PMID 38808594)
- Lipopolysaccharides results in increased lysosomal lumen pH elevation, in Liver, Cell Line, Lysosomes (PMID 39031462)
- Lipopolysaccharides affects lysosomal membrane organization, in Liver, Cell Line (PMID 39031462)
- [Lipopolysaccharides affects lysosomal membrane organization] which affects regulation of lysosomal membrane permeability, in Liver, Cell Line (PMID 39031462)
- gossypin inhibits the reaction [Lipopolysaccharides results in increased macrophage migration], in Lung (PMID 37148149)
- Lipopolysaccharides results in increased macrophage migration, in Lung (PMID 37148149)
- Lactulose inhibits the reaction [[Thioacetamide co-treated with Galactosamine co-treated with Lipopolysaccharides] results in increased mast cell degranulation], in Colon (PMID 36414212)
- qingdu inhibits the reaction [[Thioacetamide co-treated with Galactosamine co-treated with Lipopolysaccharides] results in increased mast cell degranulation], in Colon (PMID 36414212)
- [Thioacetamide co-treated with Galactosamine co-treated with Lipopolysaccharides] results in increased mast cell degranulation, in Colon (PMID 36414212)
- Lipopolysaccharides results in increased mature conventional dendritic cell differentiation, in Bone Marrow, Dendritic Cells (PMID 23840445)
- protosappanin A inhibits the reaction [Lipopolysaccharides results in increased mature conventional dendritic cell differentiation], in Bone Marrow, Dendritic Cells (PMID 23840445)
- [Lipopolysaccharides co-treated with Streptozocin] results in decreased membrane lipid catabolic process, in Liver (PMID 9522273)
- Lipopolysaccharides results in decreased membrane lipid catabolic process, in Liver (PMID 9522273)
- Lipopolysaccharides results in increased membrane lipid catabolic process, in Brain (PMID 15917999)
- Lipopolysaccharides results in increased microglial cell activation, in Brain, Microglia, Cells, Cultured (PMID 28693884)
- Lipopolysaccharides results in increased microglial cell activation, in Brain, Microglia (PMID 27246103)
- [Rutin co-treated with Lipopolysaccharides] results in increased microglial cell activation, in Brain, Microglia, Cells, Cultured (PMID 28693884)
- Honghua extract, Carthamus tinctorius inhibits the reaction [Lipopolysaccharides results in increased mitochondrial depolarization], in Embryo, Mammalian, Heart, Myoblasts, Cell Line, Mitochondria (PMID 31486215)
- Lipopolysaccharides results in increased mitochondrial depolarization, in Embryo, Mammalian, Heart, Myoblasts, Cell Line, Mitochondria (PMID 31486215)
- Curcumin inhibits the reaction [[Lipopolysaccharides co-treated with Tobacco Smoke Pollution] results in decreased mitochondrion organization], in Muscle, Skeletal (PMID 28951138)
- Lactulose inhibits the reaction [[Thioacetamide co-treated with Galactosamine co-treated with Lipopolysaccharides] results in decreased mitochondrion organization], in Liver, Mitochondria (PMID 36414212)
- [Lipopolysaccharides co-treated with Tobacco Smoke Pollution] results in decreased mitochondrion organization, in Muscle, Skeletal (PMID 28951138)
- qingdu inhibits the reaction [[Thioacetamide co-treated with Galactosamine co-treated with Lipopolysaccharides] results in decreased mitochondrion organization], in Liver, Mitochondria (PMID 36414212)
- [Thioacetamide co-treated with Galactosamine co-treated with Lipopolysaccharides] results in decreased mitochondrion organization, in Liver, Mitochondria (PMID 36414212)
- Lipopolysaccharides affects mitotic cell cycle process, in Liver, Cell Line (PMID 39031462)
- Cycloheximide inhibits the reaction [Lipopolysaccharides inhibits the reaction [15-Hydroxy-11 alpha,9 alpha-(epoxymethano)prosta-5,13-dienoic Acid results in increased muscle contraction]], in Aorta (PMID 28138957)
- Dactinomycin inhibits the reaction [Lipopolysaccharides inhibits the reaction [15-Hydroxy-11 alpha,9 alpha-(epoxymethano)prosta-5,13-dienoic Acid results in increased muscle contraction]], in Aorta (PMID 28138957)
- Lipopolysaccharides inhibits the reaction [15-Hydroxy-11 alpha,9 alpha-(epoxymethano)prosta-5,13-dienoic Acid results in increased muscle contraction], in Aorta (PMID 28138957)
- NG-Nitroarginine Methyl Ester inhibits the reaction [Lipopolysaccharides inhibits the reaction [15-Hydroxy-11 alpha,9 alpha-(epoxymethano)prosta-5,13-dienoic Acid results in increased muscle contraction]], in Aorta (PMID 28138957)
- pyrrolidine dithiocarbamic acid inhibits the reaction [Lipopolysaccharides inhibits the reaction [15-Hydroxy-11 alpha,9 alpha-(epoxymethano)prosta-5,13-dienoic Acid results in increased muscle contraction]], in Aorta (PMID 28138957)
- Ethinyl Estradiol promotes the reaction [Lipopolysaccharides results in increased myeloid leukocyte activation], in Spleen, Myeloid Cells (PMID 29427786)
- Lipopolysaccharides results in increased myeloid leukocyte activation, in Spleen, Myeloid Cells (PMID 29427786)
- dexamethasone 21-phosphate inhibits the reaction [Lipopolysaccharides results in increased necrotic cell death], in Lung, Alveolar Epithelial Cells (PMID 36996615)
- Lactulose inhibits the reaction [[Thioacetamide co-treated with Galactosamine co-treated with Lipopolysaccharides] results in increased necrotic cell death], in Liver (PMID 36414212)
- [Lipopolysaccharides co-treated with Isoniazid] results in increased necrotic cell death, in Liver (PMID 25331106)
- Lipopolysaccharides results in increased necrotic cell death, in Lung, Alveolar Epithelial Cells (PMID 36996615)
- qingdu inhibits the reaction [[Thioacetamide co-treated with Galactosamine co-treated with Lipopolysaccharides] results in increased necrotic cell death], in Liver (PMID 36414212)
- [Thioacetamide co-treated with Galactosamine co-treated with Lipopolysaccharides] results in increased necrotic cell death, in Liver (PMID 36414212)
- alisol B 23-acetate inhibits the reaction [Lipopolysaccharides results in increased negative regulation of cell growth], in Heart (PMID 31707400)
- Lipopolysaccharides results in increased negative regulation of cell growth, in Heart (PMID 31707400)
- Lipopolysaccharides results in increased negative regulation of cell population proliferation, in PC12 Cells (PMID 34874107)
- Drugs, Chinese Herbal inhibits the reaction [Lipopolysaccharides results in increased negative regulation of cell size], in PC12 Cells (PMID 34874107)
- Lipopolysaccharides results in increased negative regulation of cell size, in PC12 Cells (PMID 34874107)
- kallidin, des-Arg(10)- promotes the reaction [Lipopolysaccharides results in increased negative regulation of collagen biosynthetic process], in Heart, Fibroblasts (PMID 29775649)
- Lipopolysaccharides results in increased negative regulation of collagen biosynthetic process, in Heart, Fibroblasts (PMID 29775649)
- Lipopolysaccharides results in increased negative regulation of gastric acid secretion, in Stomach (PMID 15024311)
- Lipopolysaccharides results in increased negative regulation of glutathione peroxidase activity, in Serum (PMID 34464015)
- Lipopolysaccharides results in increased negative regulation of organ growth, in Brain (PMID 34464015)
- Hemin inhibits the reaction [Lipopolysaccharides results in increased negative regulation of superoxide dismutase activity], in Lung (PMID 27830717)
- Hemin inhibits the reaction [Lipopolysaccharides results in increased negative regulation of superoxide dismutase activity], in Macrophages, Alveolar, Cell Line (PMID 27830717)
- Hemin inhibits the reaction [zinc protoporphyrin promotes the reaction [Lipopolysaccharides results in increased negative regulation of superoxide dismutase activity]], in Lung (PMID 27830717)
- Lipopolysaccharides results in increased negative regulation of superoxide dismutase activity, in Lung (PMID 27830717)
- Lipopolysaccharides results in increased negative regulation of superoxide dismutase activity, in Macrophages, Alveolar, Cell Line (PMID 27830717)
- Lipopolysaccharides results in increased negative regulation of superoxide dismutase activity, in Serum (PMID 34464015)
- Resveratrol inhibits the reaction [[Tobacco Smoke Pollution co-treated with Lipopolysaccharides] affects negative regulation of superoxide dismutase activity], in Heart (PMID 24289075)
- [Tobacco Smoke Pollution co-treated with Lipopolysaccharides] affects negative regulation of superoxide dismutase activity, in Heart (PMID 24289075)
- zinc protoporphyrin inhibits the reaction [Hemin inhibits the reaction [Lipopolysaccharides results in increased negative regulation of superoxide dismutase activity]], in Lung (PMID 27830717)
- zinc protoporphyrin promotes the reaction [Lipopolysaccharides results in increased negative regulation of superoxide dismutase activity], in Lung (PMID 27830717)
- zinc protoporphyrin promotes the reaction [Lipopolysaccharides results in increased negative regulation of superoxide dismutase activity], in Macrophages, Alveolar, Cell Line (PMID 27830717)
- Lipopolysaccharides results in increased negative regulation of systemic arterial blood pressure, in Cardiovascular System (PMID 32147387)
- MIR34A mRNA promotes the reaction [Sevoflurane inhibits the reaction [Lipopolysaccharides results in increased negative regulation of systemic arterial blood pressure]], in Cardiovascular System (PMID 32147387)
- Sevoflurane inhibits the reaction [Lipopolysaccharides results in increased negative regulation of systemic arterial blood pressure], in Cardiovascular System (PMID 32147387)
- STAT1 inhibits the reaction [Sevoflurane inhibits the reaction [Lipopolysaccharides results in increased negative regulation of systemic arterial blood pressure]], in Cardiovascular System (PMID 32147387)
- [Lipopolysaccharides results in increased neuroinflammatory response] which results in increased abundance of Nitrites, in Brain, Neuroglia, Cells, Cultured (PMID 32913905)
- skullcapflavone II inhibits the reaction [[Lipopolysaccharides results in increased neuroinflammatory response] which results in increased abundance of Nitrites], in Brain, Neuroglia, Cells, Cultured (PMID 32913905)
- Lipopolysaccharides results in increased neutrophil extravasation, in Liver (PMID 9918918)
- Fluticasone inhibits the reaction [Lipopolysaccharides results in increased neutrophil migration], in Lung (PMID 21888439)
- Lipopolysaccharides results in increased neutrophil migration, in Lung (PMID 21888439)
- N-(1-(3-chloro-4-hydroxyphenyl)-3-(1,1-dimethylethyl)-1H-pyrazol-5-yl)-N'-((2-((3-(2-((2-hydroxyethyl)thio)phenyl)-1,2,4-triazolo(4,3-a)pyridin-6-yl)thio)phenyl)methyl)-urea inhibits the reaction [Lipopolysaccharides results in increased neutrophil migration], in Lung (PMID 21888439)
- 5,7-dihydroxy-6-methoxy-2-phenylchromen-4-one inhibits the reaction [Lipopolysaccharides results in increased nitric oxide biosynthetic process], in Serum (PMID 26694894)
- Lipopolysaccharides results in increased nitric oxide biosynthetic process, in Serum (PMID 26694894)
- Lipopolysaccharides results in increased nitric oxide biosynthetic process, in Astrocytes, Cells, Cultured (PMID 16842873)
- Lipopolysaccharides results in increased nitric oxide biosynthetic process, in Myoblasts, Cardiac, Cell Line (PMID 22685622)
- Lipopolysaccharides results in increased nitric oxide biosynthetic process, in Embryo, Mammalian, Cerebral Cortex, Microglia, Cells, Cultured (PMID 24476502)
- N-(oxo-5,6-dihydrophenanthridin-2-yl)-N,N-dimethylacetamide hydrochloride inhibits the reaction [Lipopolysaccharides results in increased nitric oxide biosynthetic process], in Embryo, Mammalian, Cerebral Cortex, Microglia, Cells, Cultured (PMID 24476502)
- Quercetin inhibits the reaction [Lipopolysaccharides results in increased nitric oxide biosynthetic process], in Myoblasts, Cardiac, Cell Line (PMID 22685622)
- 17-(dimethylaminoethylamino)-17-demethoxygeldanamycin inhibits the reaction [Lipopolysaccharides results in increased nitric oxide metabolic process], in Plasma (PMID 27224288)
- andrographolide inhibits the reaction [[Lipopolysaccharides results in increased nitric oxide metabolic process] which results in increased abundance of Nitric Oxide], in Aorta (PMID 38229310)
- Lipopolysaccharides results in increased nitric oxide metabolic process, in Plasma (PMID 27224288)
- Lipopolysaccharides results in increased nitric oxide metabolic process, in Aorta (PMID 38229310)
- [Lipopolysaccharides results in increased nitric oxide metabolic process] which results in increased abundance of Nitric Oxide, in Aorta (PMID 38229310)
- Quercetin inhibits the reaction [17-(dimethylaminoethylamino)-17-demethoxygeldanamycin inhibits the reaction [Lipopolysaccharides results in increased nitric oxide metabolic process]], in Plasma (PMID 27224288)
- Lipopolysaccharides results in increased nitric oxide transport, in Embryo, Mammalian, Myocardium, Cell Line, Extracellular Fluid (PMID 37671635)
- [Lipopolysaccharides results in increased nitric oxide transport] which results in increased secretion of Nitric Oxide, in Embryo, Mammalian, Myocardium, Cell Line, Extracellular Fluid (PMID 37671635)
- MW167 inhibits the reaction [[Lipopolysaccharides results in increased nitric oxide transport] which results in increased secretion of Nitric Oxide], in Embryo, Mammalian, Myocardium, Cell Line, Extracellular Fluid (PMID 37671635)
- SD 1029 inhibits the reaction [MW167 inhibits the reaction [[Lipopolysaccharides results in increased nitric oxide transport] which results in increased secretion of Nitric Oxide]], in Embryo, Mammalian, Myocardium, Cell Line, Extracellular Fluid (PMID 37671635)
- deoxynivalenol inhibits the reaction [[Lipopolysaccharides results in increased nitrite transport] which results in increased secretion of Nitrites], in Neuroglia, Cells, Cultured (PMID 21748807)
- leucine methyl ester inhibits the reaction [[Lipopolysaccharides results in increased nitrite transport] which results in increased secretion of Nitrites], in Neuroglia, Cells, Cultured (PMID 21748807)
- Lipopolysaccharides results in increased nitrite transport, in Neuroglia, Cells, Cultured (PMID 21748807)
- [Lipopolysaccharides results in increased nitrite transport] which results in increased secretion of Nitrites, in Neuroglia, Cells, Cultured (PMID 21748807)
- Curcumin inhibits the reaction [[Lipopolysaccharides co-treated with Tobacco Smoke Pollution] results in decreased nuclear membrane organization], in Muscle, Skeletal (PMID 28951138)
- [Lipopolysaccharides co-treated with Tobacco Smoke Pollution] results in decreased nuclear membrane organization, in Muscle, Skeletal (PMID 28951138)
